Curated chemical-gene interactions, Comparative Toxicogenomics Database
Organism: Homo sapiens

Interactions in context:
- the compound inhibits the reaction [pregna-4,17-diene-3,16-dione results in decreased activity of NR1H4 protein] (PMID 25257666)

Compound: kadethrin (MeSH C025638)
